Dihydroxymandelic acid (cpd03310) in ModelSEED biochemistry

formula C8H7O5, charge -1, mass 183.0; SMILES O=C([O-])[C@H](O)c1ccc(O)c(O)c1; InChIKey RGHMISIYKIHAJW-SSDOTTSWSA-M

Synonyms: 3,4-Dihydroxymandelate; 3,4-Dihydroxymandelic acid; 3,4-dihydroxymandelate; 3,4-dihydroxymandelic acid; DHMA; mandelic acid, 3,4-dihydroxy-

KEGG C05580; MetaCyc CPD-11879; BiGG 34dhoxmand

Formed in:
- H2O + NAD + 3,4-Dihydroxymandelaldehyde => NADH + 2 H+ + Dihydroxymandelic acid (rxn03335, EC 1.2.1.3, 1.2.1.5)
- H2O + NADP + 3,4-Dihydroxymandelaldehyde => NADPH + 2 H+ + Dihydroxymandelic acid (rxn03336, EC 1.2.1.5)
Consumed in:
- S-Adenosyl-L-methionine + Dihydroxymandelic acid <=> S-Adenosyl-homocysteine + H+ + Vanillylmandelic acid (rxn03339, EC 2.1.1.6)